# ytrHI

Organism: Bacillus subtilis 168
Source: DBTBS 4.1

Genes
Genes Synonyms Direction Genome position Function COG ID
ytrH
+ 2994756..2995097

 
ytrI
+ 2995067..2995597

 

Operon evidence: 5' RACE-PCR of the downstream ytrI gene; gene downstream of ytrI is on the opposite strand
Reference: Eichenberger P, et al. (2003)
Comments: ytrH gene was discovered by Patrick Eichenberger

Promoters

Binding factor Regulation Location Absolute position Binding seq.(cis-element) Experimental evidence
SigE Promoter -35:+12 2994702..2994748 ATCATCATACTTGTCCTGAAAGCTCAATATGATATAAAAGGTGAGGT Eichenberger P, et al. (2003): AR, 5'-RACE-PCR

Terminator

No Data
